# rno-miR-210-3p

Organism: Rattus norvegicus
Source: miRTarBase
Content: experimentally tested microRNA to target interactions; genes are those of the organism named

Repressed targets with strong evidence (1):
- Fech (ferrochelatase): Luciferase reporter assay, Microarray, qRT-PCR, Western blot (site UUUAUCUUAUGAGAUACGCACAG, GAGCCCCAGCUGUGA-ACGCACAC); PMID 23608607
